EC 3.1.1.102: mono(ethylene terephthalate) hydrolase (BRENDA)
MetaCyc pathways: polyethylene terephthalate degradation

Protein:
- cut2 (E5BBQ3) (cf. EC 3.1.1.74); Thermobifida fusca [Barth 2015]
- ISF6_0224 (A0A0K8P8E7); Ideonella sakaiensis, Ideonella sakaiensis 201-F6 [Yoshida 2016]

Substrates and products:
- enzyme additionally catalyzes hydrolysis of poly(ethylene terephthalate), reaction of EC 3.1.1.101; Thermobifida fusca [Barth 2015]
- no substrates: poly(ethylene terephthalate), bis(2-hydroxyethyl) terephthalic acid or 4-nitrophenyl aliphatic esters; Ideonella sakaiensis, Ideonella sakaiensis 201-F6 [Yoshida 2016]
- bis(2-hydroxyethyl) terephthalic acid + 2 H2O -> terephthalic acid + 2 ethylene glycol; Thermobifida fusca [Barth 2015]
- ethylene terephthalate + H2O -> terephthalate + ethylene glycol; Thermobifida fusca, Ideonella sakaiensis, Ideonella sakaiensis 201-F6 [Barth 2015, Yoshida 2016]

Inhibitors (-):
- bis(2-hydroxyethyl) terephthalic acid (competitive inhibition of the hydrolytic activity against PET nanoparticles); Thermobifida fusca [Barth 2015]
- ethylene terephthalate (competitive inhibition of the hydrolytic activity against PET nanoparticles); Thermobifida fusca [Barth 2015]

KM:
- 0.0073 mM for ethylene terephthalate (pH 7.0, 30°C); Ideonella sakaiensis [Yoshida 2016]
- 3.9 mM for bis(2-hydroxyethyl) terephthalic acid (pH 8.5, 60°C); Thermobifida fusca [Barth 2015]
- 7.3 mM for ethylene terephthalate (pH 8.5, 60°C); Thermobifida fusca [Barth 2015]

kcat:
- 0.31 s-1 for ethylene terephthalate (pH 8.5, 60°C); Thermobifida fusca [Barth 2015]
- 26.8 s-1 for bis(2-hydroxyethyl) terephthalic acid (pH 8.5, 60°C); Thermobifida fusca [Barth 2015]
- 31 s-1 for ethylene terephthalate (pH 7.0, 30°C); Ideonella sakaiensis [Yoshida 2016]

Application:
- degradation (enzyme shows good activity against commercial bottle-derived PET, which is highly crystallized and is considerably active against PET film at low temperatures); Ideonella sakaiensis [Yoshida 2016]

Names used:
- ISF6_0224; Ideonella sakaiensis [Yoshida 2016]
- MHETase; Ideonella sakaiensis [Yoshida 2016]
- mono(2-hydroxyethyl) terephthalate hydrolase; Ideonella sakaiensis [Yoshida 2016]

References:
[Barth 2015] Barth, M.; Oeser, T.; Wei, R.; Then, J.; Schmidt, J.; Zimmermann, W. Effect of hydrolysis products on the enzymatic degradation of polyethylene terephthalate nanoparticles by a polyester hydrolase from Thermobifida fusca (2015), Biochem. Eng. J., 93, 222-228.
[Yoshida 2016] Yoshida, S.; Hiraga, K.; Takehana, T.; Taniguchi, I.; Yamaji, H.; Maeda, Y.; Toyohara, K.; Miyamoto, K.; Kimura, Y.; Oda, K. A bacterium that degrades and assimilates poly(ethylene terephthalate) (2016), Science, 351, 1196-1199.